# Brentuximab vedotin (USAN/INN)
KEGG drug D09587
Also called: Brentuximab vedotin (genetical recombination) (JAN); Adcetris (TN)

Properties
Formula: C6476H9930N1690O2030S40. (C68H105N11O15)n
Type: Peptide Antibody-drug conjugate

Efficacy
Antineoplastic, Tubulin polymerization inhibitor, Anti-CD30 antibody

Diseases
Hodgkin lymphoma
Anaplastic large cell lymphoma
Peripheral T-cell lymphoma (CD30 expressing)
Mycosis fungoides (CD30 expressing)

Targets
TNFRSF8 (CD30)
TUBB

Pathways of the targets
Cytokine-cytokine receptor interaction (hsa04060)

Classification
Anatomical Therapeutic Chemical (ATC) classification > L ANTINEOPLASTIC AND IMMUNOMODULATING AGENTS > L01 ANTINEOPLASTIC AGENTS > L01F MONOCLONAL ANTIBODIES AND ANTIBODY DRUG CONJUGATES > L01FX Other monoclonal antibodies and antibody drug conjugates > L01FX05 Brentuximab vedotin
USP drug classification > Antineoplastics > Monoclonal Antibody/Antibody-Drug Conjugate > Anti-CD30 Antibodies > Brentuximab Vedotin
Therapeutic category of drugs in Japan > 4  Agents affecting cellular function > 42  Antineoplastics > 429  Miscellaneous > 4291  Other Antitumors
Target-based classification of drugs > Signaling molecules and receptors > Cytokine receptors > Tumor necrosis factor receptors > TNFRSF8 (CD30)
Target-based classification of drugs > Not elsewhere classified > Cellular process > Cytoskeleton > TUBB
New drug approvals in the USA [br08319.html] > New molecular entities and new therapeutic biological products
New drug approvals in Europe [br08329.html] > European public assessment reports (EPAR) authorised medicine
New drug approvals in Japan [br08318.html] > Drugs with new active ingredients
New drug approvals in the USA, Europe and Japan [br08328.html] > Approval dates by FDA, EMA and PMDA
Pharmacogenomic biomarkers [br08341.html] > Somatic variations in targeted cancer therapies

Comment
See Vedotin
Therapeutic category: 4291
ATC code: L01FX05
Product: D09587<JP/US>

Cross-references
CAS: 914088-09-8
PubChem: 124490327
